A drug group

The drug group described above: Oxyfedrine
KEGG drug group DG00233

Members:
D08321  Oxyfedrine (INN)
D01233  Oxyfedrine hydrochloride (JAN)

Comment:
ATC code: C01DX03
